Pathway figure: Rationale for simultaneous targeting of SK and Raf for cancer chemotherapy
Paper: Combined anticancer effects of sphingosine kinase inhibitors and sorafenib. Vladimir Beljanski, et al. Invest New Drugs. ;29(6):1132-1142. PMC3089696, F6

Caption: Rationale for simultaneous targeting of SK and Raf for cancer chemotherapy. Features in green represent pro-proliferative components, while features in red represent pro-apoptotic components. A variety of growth-stimulatory and angiogenic factors promote signaling through the Ras-Raf-MEK-ERK pathway that drives proliferation. Concurrently, these stimuli activate the sphingolipid metabolism pathway resulting in sequential the conversion of sphingomyelin to ceramide, sphingosine and S1P, which also drive proliferation. Crosstalk between the two pathways occurs at the level of SK, since S1P enhances the activation of Ras, and ERK phosphorylates and thereby stimulates SK activity. Treatment with sorafenib acts on components in the Ras-Raf-MEK-ERK pathway, while the SK inhibitors attenuate S1P-mediated proliferation. Importantly, dual inhibition of the interacting pathways prevents the amplification of signaling cycle, providing synergistic reduction in tumor cell proliferation
